Protein: MYLK (myosin light chain kinase)
Species: Homo sapiens
Database: PhosphoSitePlus regulatory sites
Protein type: EC 2.7.11.18; KINASE; Kinase, protein; Protein kinase, CAMK; Protein kinase, Ser/Thr (non-receptor)
UniProt: Q15746

Modified sites with a known effect (7):
- S145 phosphorylation: KTLGDRFsAPAVETR | function: molecular association, regulation; protein conformation | protein binding: 14-3-3 beta (induced) | note: minor local conformational changes | PMID 26111161
- S343 phosphorylation: PVLQKTSsSITLQAA | domain 23ISL | process: carcinogenesis, induced; cell motility, induced; cytoskeletal reorganization | PMID 35278271
- Y464 phosphorylation: QEGSIEVyEDAGSHY | domain I-set | function: molecular association, regulation; enzymatic activity, induced | protein binding: Cortactin (induced) | PMID 11113114; 12408982
- Y471 phosphorylation: YEDAGSHyLCLLKAR | domain I-set | function: molecular association, regulation; enzymatic activity, induced | protein binding: Cortactin (induced) | PMID 11113114; 12408982
- K608 acetylation: HEKKSSRkSEYLLPV | function: enzymatic activity, inhibited | process: carcinogenesis, inhibited; cell motility, inhibited | PMID 19826488
- S947 phosphorylation: EEERKVHsPQQVDFR | function: molecular association, regulation; intracellular localization | protein binding: ACTN1 (induced) | PMID 34302892
- T978 phosphorylation: VPPPKPAtPDFRSVL | function: molecular association, regulation; intracellular localization | protein binding: ACTN1 (induced) | PMID 34302892
